Cadmium Chloride (part 15 of 32)
Mus musculus, Comparative Toxicogenomics Database, MeSH D019256

- [Cadmium Chloride results in increased abundance of Cadmium] which results in increased phosphorylation of and results in increased activity of MAPK8 protein (PMID 31271426)
- [Cadmium Chloride results in increased abundance of Cadmium] which results in increased phosphorylation of MAPK8 protein (PMID 30796935, 32199951, 37261864)
- Cadmium Chloride results in increased phosphorylation of and results in increased activity of MAPK8 protein (PMID 15081267, 16728380, 21544200)
- Egtazic Acid inhibits the reaction [Cadmium Chloride results in increased phosphorylation of and results in increased activity of MAPK8 protein] (PMID 21544200)
- LL Z1640-2 inhibits the reaction [Cadmium Chloride results in increased phosphorylation of and results in increased activity of MAPK8 protein] (PMID 15081267)
- MT1 affects the reaction [Cadmium Chloride results in increased phosphorylation of MAPK8 protein] (PMID 11958953)
- MT2 affects the reaction [Cadmium Chloride results in increased phosphorylation of MAPK8 protein] (PMID 11958953)
- Silymarin inhibits the reaction [Cadmium Chloride results in increased phosphorylation of and results in increased activity of MAPK8 protein] (PMID 16728380)
- Trifluoperazine inhibits the reaction [Cadmium Chloride results in increased phosphorylation of and results in increased activity of MAPK8 protein] (PMID 21544200)
- VDAC2 protein inhibits the reaction [[Cadmium Chloride results in increased abundance of Cadmium] which results in increased phosphorylation of MAPK8 protein] (PMID 32199951)
- [Cadmium Chloride results in increased abundance of Cadmium] which results in decreased expression of MAPK8IP1 mRNA (PMID 28111341)
- [Cadmium Chloride results in increased abundance of Cadmium] which results in decreased expression of MAPK8IP3 mRNA (PMID 37236586)
- 1,2-bis(2-aminophenoxy)ethane N,N,N',N'-tetraacetic acid acetoxymethyl ester inhibits the reaction [Cadmium Chloride results in increased phosphorylation of and results in increased activity of MAPK9 protein] (PMID 21544200)
- [Cadmium Chloride results in increased abundance of Cadmium] which results in increased expression of MAPK9 mRNA (PMID 37236586)
- Cadmium Chloride results in increased phosphorylation of and results in increased activity of MAPK9 protein (PMID 15081267, 16728380, 21544200)
- Egtazic Acid inhibits the reaction [Cadmium Chloride results in increased phosphorylation of and results in increased activity of MAPK9 protein] (PMID 21544200)
- LL Z1640-2 inhibits the reaction [Cadmium Chloride results in increased phosphorylation of and results in increased activity of MAPK9 protein] (PMID 15081267)
- MT1 affects the reaction [Cadmium Chloride results in increased phosphorylation of MAPK9 protein] (PMID 11958953)
- MT2 affects the reaction [Cadmium Chloride results in increased phosphorylation of MAPK9 protein] (PMID 11958953)
- Silymarin inhibits the reaction [Cadmium Chloride results in increased phosphorylation of and results in increased activity of MAPK9 protein] (PMID 16728380)
- Trifluoperazine inhibits the reaction [Cadmium Chloride results in increased phosphorylation of and results in increased activity of MAPK9 protein] (PMID 21544200)
- MT1 affects the reaction [Cadmium Chloride results in increased expression of MAPKAPK2 mRNA] (PMID 11958953)
- MT2 affects the reaction [Cadmium Chloride results in increased expression of MAPKAPK2 mRNA] (PMID 11958953)
- [Cadmium Chloride results in increased abundance of Cadmium] which results in increased expression of MAPRE2 mRNA (PMID 37236586)
- [Cadmium Chloride results in increased abundance of Cadmium] which results in decreased expression of MAPT mRNA (PMID 30614199)
- [Cadmium Chloride results in increased abundance of Cadmium] which results in decreased expression of MAPT protein (PMID 30614199)
- [Cadmium Chloride results in increased abundance of Cadmium] which results in increased expression of MAPT mRNA (PMID 28111341)
- Cadmium Chloride results in increased expression of and results in increased phosphorylation of MAPT protein (PMID 26026611, 30213552)
- [Cadmium Chloride results in increased abundance of Cadmium] which results in increased expression of MARCHF5 mRNA (PMID 28111341)
- [Cadmium Chloride results in increased abundance of Cadmium] which affects the expression of MARCHF7 mRNA (PMID 37236586)
- [Methylnitronitrosoguanidine co-treated with Cadmium Chloride] results in decreased expression of MARCKS mRNA (PMID 19840844)
- [Tetradecanoylphorbol Acetate co-treated with [Cadmium Chloride results in increased abundance of Cadmium]] affects the expression of MARCKSL1 mRNA (PMID 31904401)
- [Cadmium Chloride results in increased abundance of Cadmium] which results in increased expression of MARCKSL1-PS4 mRNA (PMID 37236586)
- [Cadmium Chloride results in increased abundance of Cadmium] which results in decreased expression of MARK1 mRNA (PMID 37325564)
- [Cadmium Chloride results in increased abundance of Cadmium] which results in decreased expression of MARK3 mRNA (PMID 37236586)
- [Cadmium Chloride results in increased abundance of Cadmium] which results in increased expression of MARVELD1 mRNA (PMID 37236586)
- [Cadmium Chloride results in increased abundance of Cadmium] which results in increased expression of MASP2 mRNA (PMID 37236586)
- [Cadmium Chloride results in increased abundance of Cadmium] which results in increased expression of MAST1 mRNA (PMID 37236586)
- [Cadmium Chloride results in increased abundance of Cadmium] which results in decreased expression of MAST2 mRNA (PMID 28111341)
- [Cadmium Chloride results in increased abundance of Cadmium] which results in increased expression of MAST3 mRNA (PMID 37236586)
- [Cadmium Chloride results in increased abundance of Cadmium] which results in decreased expression of MAST4 mRNA (PMID 37236586)
- [Cadmium Chloride results in increased abundance of Cadmium] which results in increased expression of MAST4 mRNA (PMID 28111341)
- [Cadmium Chloride results in increased abundance of Cadmium] which results in decreased expression of MASTL mRNA (PMID 37236586)
- [Cadmium Chloride results in increased abundance of Cadmium] which results in decreased expression of MATR3 mRNA (PMID 37236586)
- [Cadmium Chloride results in increased abundance of Cadmium] which results in increased expression of MATR3 mRNA (PMID 37325564)
- [Cadmium Chloride results in increased abundance of Cadmium] which affects the expression of MAU2 mRNA (PMID 28111341)
- [Cadmium Chloride results in increased abundance of Cadmium] which results in increased expression of MAVS mRNA (PMID 37236586)
- [Cadmium Chloride results in increased abundance of Cadmium] which affects the expression of MAZ mRNA (PMID 37236586)
- [Cadmium Chloride results in increased abundance of Cadmium] which results in decreased expression of MAZ mRNA (PMID 37325564)
- [Cadmium Chloride results in increased abundance of Cadmium] which results in increased expression of MBD1 mRNA (PMID 37236586)
- [Cadmium Chloride results in increased abundance of Cadmium] which results in increased expression of MBD3L2 mRNA (PMID 28111341)
- [Cadmium Chloride results in increased abundance of Cadmium] which results in increased expression of MBD4 mRNA (PMID 37236586)
- [Cadmium Chloride results in increased abundance of Cadmium] which results in increased expression of MBD5 mRNA (PMID 37236586)
- [Cadmium Chloride results in increased abundance of Cadmium] which results in decreased expression of MBD6 mRNA (PMID 37325564)
- [Cadmium Chloride results in increased abundance of Cadmium] which results in decreased expression of MBIP mRNA (PMID 37236586)
- [Cadmium Chloride results in increased abundance of Cadmium] which results in increased expression of MBLAC2 mRNA (PMID 37236586)
- [Cadmium Chloride results in increased abundance of Cadmium] which results in decreased expression of MBNL1 mRNA (PMID 37236586)
- [Cadmium Chloride results in increased abundance of Cadmium] which results in decreased expression of MBNL2 mRNA (PMID 37236586)
- [Cadmium Chloride results in increased abundance of Cadmium] which results in increased expression of MCAT mRNA (PMID 37236586)
- [Cadmium Chloride results in increased abundance of Cadmium] which results in increased oxidation of MCCC1 protein (PMID 30529385)
- [Cadmium Chloride results in increased abundance of Cadmium] which results in increased expression of MCL1 mRNA (PMID 37236586)
- [Cadmium Chloride results in increased abundance of Cadmium] which results in increased expression of MCM10 mRNA (PMID 37236586)
- [Methylnitronitrosoguanidine co-treated with Cadmium Chloride] results in increased expression of MCM2 mRNA (PMID 19840844)
- [Cadmium Chloride results in increased abundance of Cadmium] which results in decreased expression of MCM5 mRNA (PMID 37325564)
- [Methylnitronitrosoguanidine co-treated with Cadmium Chloride] results in increased expression of MCM6 mRNA (PMID 19840844)
- [Cadmium Chloride results in increased abundance of Cadmium] which results in decreased expression of MCM7 mRNA (PMID 37236586)
- [Cadmium Chloride results in increased abundance of Cadmium] which results in decreased expression of MCM8 mRNA (PMID 28111341)
- [Cadmium Chloride results in increased abundance of Cadmium] which results in increased expression of MCMBP mRNA (PMID 37236586)
- [Cadmium Chloride results in increased abundance of Cadmium] which results in increased expression of MCTP2 mRNA (PMID 37236586)
- 1,2-bis(2-aminophenoxy)ethane N,N,N',N'-tetraacetic acid acetoxymethyl ester inhibits the reaction [Cadmium Chloride results in increased expression of MCU mRNA] (PMID 36731763)
- 1,2-bis(2-aminophenoxy)ethane N,N,N',N'-tetraacetic acid acetoxymethyl ester inhibits the reaction [Cadmium Chloride results in increased expression of MCU protein] (PMID 36731763)
- 1,2-bis(2-aminophenoxy)ethane N,N,N',N'-tetraacetic acid acetoxymethyl ester inhibits the reaction [Cadmium Chloride results in increased expression of MCUR1 mRNA] (PMID 36731763)
- 1,2-bis(2-aminophenoxy)ethane N,N,N',N'-tetraacetic acid acetoxymethyl ester inhibits the reaction [Cadmium Chloride results in increased expression of MCUR1 protein] (PMID 36731763)
- [Cadmium Chloride results in increased abundance of Cadmium] which results in decreased expression of MDFIC mRNA (PMID 37236586)
- [Cadmium Chloride results in increased abundance of Cadmium] which results in increased oxidation of MDH2 protein (PMID 30529385)
- [Cadmium Chloride results in increased abundance of Cadmium] which results in decreased expression of MDK mRNA (PMID 37325564)
- [Cadmium Chloride results in increased abundance of Cadmium] which results in increased expression of MDK mRNA (PMID 28111341)
- [Cadmium Chloride results in increased abundance of Cadmium] which results in decreased expression of MDM1 mRNA (PMID 37236586)
- Cadmium Chloride promotes the reaction [Methylnitronitrosoguanidine results in increased expression of MDM2 protein] (PMID 12135628)
- MT1 affects the reaction [Cadmium Chloride results in increased expression of MDM2 mRNA] (PMID 11958953)
- MT2 affects the reaction [Cadmium Chloride results in increased expression of MDM2 mRNA] (PMID 11958953)
- [Cadmium Chloride results in increased abundance of Cadmium] which results in increased expression of MDM4 mRNA (PMID 28111341)
- [Cadmium Chloride results in increased abundance of Cadmium] which results in increased expression of ME2 mRNA (PMID 37236586)
- [Cadmium Chloride results in increased abundance of Cadmium] which results in decreased expression of MED12L mRNA (PMID 37236586)
- [Cadmium Chloride results in increased abundance of Cadmium] which results in increased expression of MED14 mRNA (PMID 37236586)
- [Cadmium Chloride results in increased abundance of Cadmium] which results in increased expression of MED15 mRNA (PMID 37236586)
- [Cadmium Chloride results in increased abundance of Cadmium] which results in decreased expression of MED16 mRNA (PMID 28111341)
- [Cadmium Chloride results in increased abundance of Cadmium] which results in increased expression of MED21 mRNA (PMID 37236586)
- [Cadmium Chloride results in increased abundance of Cadmium] which results in increased expression of MED22 mRNA (PMID 37236586)
- [Cadmium Chloride results in increased abundance of Cadmium] which results in increased expression of MED7 mRNA (PMID 37236586)
- [Cadmium Chloride results in increased abundance of Cadmium] which results in increased expression of MEDAG mRNA (PMID 37325564)
- [Cadmium Chloride results in increased abundance of Cadmium] which results in decreased expression of MEF2A mRNA (PMID 37236586)
- [Cadmium Chloride results in increased abundance of Cadmium] which results in increased expression of MEF2A mRNA (PMID 28111341)
- [Cadmium Chloride results in increased abundance of Cadmium] which results in decreased expression of MEG3 mRNA (PMID 37325564)
- [Cadmium Chloride results in increased abundance of Cadmium] which results in decreased expression of MEGF11 mRNA (PMID 37325564)
- [Cadmium Chloride results in increased abundance of Cadmium] which results in increased expression of MEIS1 mRNA (PMID 37236586)
- [Cadmium Chloride results in increased abundance of Cadmium] which results in increased expression of MEMO1 mRNA (PMID 37325564)
- [Cadmium Chloride results in increased abundance of Cadmium] which results in decreased expression of MEP1B mRNA (PMID 37236586)
- [Tetradecanoylphorbol Acetate co-treated with [Cadmium Chloride results in increased abundance of Cadmium]] affects the expression of MEST mRNA (PMID 31904401)
- [Cadmium Chloride results in increased abundance of Cadmium] which results in decreased expression of METAP1D mRNA (PMID 37236586)
- [Cadmium Chloride results in increased abundance of Cadmium] which results in decreased expression of METAP2 mRNA (PMID 37236586)
- [Cadmium Chloride results in increased abundance of Cadmium] which results in increased expression of METAP2 mRNA (PMID 28111341)
- [Cadmium Chloride results in increased abundance of Cadmium] which results in increased expression of METTL14 mRNA (PMID 37236586)
- [Cadmium Chloride results in increased abundance of Cadmium] which results in decreased expression of METTL17 mRNA (PMID 37236586)
- [Cadmium Chloride results in increased abundance of Cadmium] which results in decreased expression of METTL18 mRNA (PMID 37236586)
- [Cadmium Chloride results in increased abundance of Cadmium] which results in increased expression of METTL23 mRNA (PMID 37236586)
- [Cadmium Chloride results in increased abundance of Cadmium] which results in decreased expression of METTL25B mRNA (PMID 37236586)
- [Cadmium Chloride results in increased abundance of Cadmium] which results in increased expression of METTL26 mRNA (PMID 37236586)
- [Cadmium Chloride results in increased abundance of Cadmium] which results in decreased expression of METTL3 mRNA (PMID 37236586)
- [Cadmium Chloride results in increased abundance of Cadmium] which results in decreased expression of METTL3 protein (PMID 37236586)
- [Cadmium Chloride results in increased abundance of Cadmium] which results in increased expression of METTL9 mRNA (PMID 37236586)
- [Cadmium Chloride results in increased abundance of Cadmium] which results in decreased expression of MEX3C mRNA (PMID 37236586)
- [Cadmium Chloride results in increased abundance of Cadmium] which results in decreased expression of MFAP3L mRNA (PMID 28111341)
- [Cadmium Chloride results in increased abundance of Cadmium] which results in decreased expression of MFF mRNA (PMID 37236586)
- [Cadmium Chloride results in increased abundance of Cadmium] which results in increased expression of MFHAS1 mRNA (PMID 37236586)
- [Cadmium Chloride results in increased abundance of Cadmium] which results in decreased expression of MFN2 protein (PMID 34952138)
- [Cadmium Chloride results in increased abundance of Cadmium] which results in decreased expression of MFSD11 mRNA (PMID 37236586)
- [Cadmium Chloride results in increased abundance of Cadmium] which results in decreased expression of MFSD14A mRNA (PMID 37236586)
- [Cadmium Chloride results in increased abundance of Cadmium] which results in decreased expression of MFSD14B mRNA (PMID 37236586)
- [Cadmium Chloride results in increased abundance of Cadmium] which results in increased expression of MFSD3 mRNA (PMID 28111341)
- [Cadmium Chloride results in increased abundance of Cadmium] which results in increased expression of MFSD4B4 mRNA (PMID 37325564)
- [Cadmium Chloride results in increased abundance of Cadmium] which results in decreased expression of MGAT2 mRNA (PMID 37236586)
- [Cadmium Chloride results in increased abundance of Cadmium] which results in decreased expression of MGAT3 mRNA (PMID 28111341)
- [Cadmium Chloride results in increased abundance of Cadmium] which results in increased expression of MGAT4A mRNA (PMID 28111341, 37236586)
- [Cadmium Chloride results in increased abundance of Cadmium] which results in increased expression of MGAT4B mRNA (PMID 37236586)
- [Cadmium Chloride results in increased abundance of Cadmium] which results in increased expression of MGLL mRNA (PMID 38382403)
- [Cadmium Chloride results in increased abundance of Cadmium] which results in increased expression of MGMT mRNA (PMID 37236586)
- [Tetradecanoylphorbol Acetate co-treated with [Cadmium Chloride results in increased abundance of Cadmium]] affects the expression of MGMT mRNA (PMID 31904401)
- [Cadmium Chloride results in increased abundance of Cadmium] which results in increased expression of MGST3 mRNA (PMID 37236586)
- [Cadmium Chloride results in increased abundance of Cadmium] which results in decreased expression of MIB1 mRNA (PMID 37236586)
- [Cadmium Chloride results in increased abundance of Cadmium] which results in decreased expression of MIB2 mRNA (PMID 37325564)
- [Cadmium Chloride results in increased abundance of Cadmium] which results in decreased expression of MICAL1 mRNA (PMID 37325564)
- [Cadmium Chloride results in increased abundance of Cadmium] which results in increased expression of MICAL1 mRNA (PMID 37236586)
- [Cadmium Chloride results in increased abundance of Cadmium] which results in decreased expression of MICAL2 mRNA (PMID 37236586)
- [Cadmium Chloride results in increased abundance of Cadmium] which results in decreased expression of MICALL2 mRNA (PMID 37236586)
- [Cadmium Chloride results in increased abundance of Cadmium] which results in increased expression of MID1IP1 mRNA (PMID 37236586)
- [Cadmium Chloride results in increased abundance of Cadmium] which results in increased expression of MIDN mRNA (PMID 28111341)
- [Cadmium Chloride results in increased abundance of Cadmium] which results in decreased expression of MIER1 mRNA (PMID 37236586)
- [Cadmium Chloride results in increased abundance of Cadmium] which results in decreased expression of MIER3 mRNA (PMID 37236586)
- [Cadmium Chloride results in increased abundance of Cadmium] which results in increased expression of MIER3 mRNA (PMID 37325564)
- [Cadmium Chloride results in increased abundance of Cadmium] which results in decreased expression of MIGA1 mRNA (PMID 37236586)
- [Cadmium Chloride results in increased abundance of Cadmium] which affects the expression of MIGA2 mRNA (PMID 37236586)
- [Cadmium Chloride results in increased abundance of Cadmium] which results in decreased expression of MIGA2 mRNA (PMID 37325564)
- [Cadmium Chloride results in increased abundance of Cadmium] which results in decreased expression of MILL2 mRNA (PMID 37325564)
- [Cadmium Chloride results in increased abundance of Cadmium] which results in decreased expression of MILR1 mRNA (PMID 28111341)
- [Cadmium Chloride results in increased abundance of Cadmium] which results in decreased expression of MINDY1 mRNA (PMID 28111341)
- [Cadmium Chloride results in increased abundance of Cadmium] which results in increased expression of MINDY1 mRNA (PMID 37236586)
- [Cadmium Chloride results in increased abundance of Cadmium] which affects the expression of MINDY2 mRNA (PMID 37236586)
- [Cadmium Chloride results in increased abundance of Cadmium] which results in decreased expression of MINDY3 mRNA (PMID 37236586)
- [Cadmium Chloride results in increased abundance of Cadmium] which results in increased expression of MINDY4 mRNA (PMID 37236586, 37325564)
- [Cadmium Chloride results in increased abundance of Cadmium] which results in increased expression of MINK1 mRNA (PMID 28111341, 37236586)
- [Cadmium Chloride results in increased abundance of Cadmium] which affects the expression of MIOS mRNA (PMID 37236586)
- [Cadmium Chloride results in increased abundance of Cadmium] which affects the expression of MIR107 mRNA (PMID 28892167)
- [Cadmium Chloride results in increased abundance of Cadmium] which results in increased expression of MIR107 mRNA (PMID 28892167)
- [Cadmium Chloride results in increased abundance of Cadmium] which results in increased expression of MIR1249 mRNA (PMID 37236586)
- [Cadmium Chloride results in increased abundance of Cadmium] which results in increased expression of MIR126A mRNA (PMID 28892167)
- [Cadmium Chloride results in increased abundance of Cadmium] which results in increased expression of MIR129-1 mRNA (PMID 28892167)
- [Cadmium Chloride results in increased abundance of Cadmium] which results in increased expression of MIR132 mRNA (PMID 28892167)
- [Cadmium Chloride results in increased abundance of Cadmium] which results in increased expression of MIR133B mRNA (PMID 28892167)
- [Cadmium Chloride results in increased abundance of Cadmium] which results in increased expression of MIR139 mRNA (PMID 28892167)
- [Cadmium Chloride results in increased abundance of Cadmium] which results in increased expression of MIR142 mRNA (PMID 28892167)
- [Cadmium Chloride results in increased abundance of Cadmium] which results in increased expression of MIR144 mRNA (PMID 28892167)
- [Cadmium Chloride results in increased abundance of Cadmium] which results in increased expression of MIR150 mRNA (PMID 28892167)
- [Cadmium Chloride results in increased abundance of Cadmium] which results in increased expression of MIR153 mRNA (PMID 28892167)
- [sodium arsenite co-treated with Cadmium Chloride co-treated with lead acetate] results in increased expression of MIR154 mRNA (PMID 24080485)
- [Cadmium Chloride results in increased abundance of Cadmium] which results in decreased expression of MIR17HG mRNA (PMID 37325564)
- caffeic acid phenethyl ester inhibits the reaction [Cadmium Chloride results in decreased expression of MIR182 mRNA] (PMID 34743973)
- [Cadmium Chloride results in increased abundance of Cadmium] which results in decreased expression of MIR1894 mRNA (PMID 28892167)
- [Cadmium Chloride results in increased abundance of Cadmium] which results in increased expression of MIR190A mRNA (PMID 28892167)
- [Cadmium Chloride results in increased abundance of Cadmium] which results in decreased expression of MIR1912 mRNA (PMID 28892167)
- [Cadmium Chloride results in increased abundance of Cadmium] which results in decreased expression of MIR1953 mRNA (PMID 28892167)
- [Cadmium Chloride results in increased abundance of Cadmium] which results in decreased expression of MIR19A mRNA (PMID 28892167)
- [Cadmium Chloride results in increased abundance of Cadmium] which results in increased expression of MIR1B mRNA (PMID 28892167)
- [Cadmium Chloride results in increased abundance of Cadmium] which results in decreased expression of MIR202 mRNA (PMID 28892167)
- [sodium arsenite co-treated with Cadmium Chloride co-treated with lead acetate] results in increased expression of MIR204 mRNA (PMID 24080485)
- [Cadmium Chloride results in increased abundance of Cadmium] which affects the expression of MIR20B mRNA (PMID 28892167)
- [Cadmium Chloride results in increased abundance of Cadmium] which results in increased expression of MIR219A-2 mRNA (PMID 28892167)
- [Cadmium Chloride results in increased abundance of Cadmium] which results in decreased expression of MIR21A mRNA (PMID 28892167)
- [Cadmium Chloride results in increased abundance of Cadmium] which results in increased expression of MIR221 mRNA (PMID 28892167)
- [sodium arsenite co-treated with Cadmium Chloride co-treated with lead acetate] results in increased expression of MIR222 mRNA (PMID 24080485)
- [Cadmium Chloride results in increased abundance of Cadmium] which results in increased expression of MIR223HG mRNA (PMID 37236586)
- [Cadmium Chloride results in increased abundance of Cadmium] which results in decreased expression of MIR22HG mRNA (PMID 37236586)
- [Cadmium Chloride results in increased abundance of Cadmium] which results in decreased expression of MIR25 mRNA (PMID 28892167)
- [Cadmium Chloride results in increased abundance of Cadmium] which results in decreased expression of MIR27A mRNA (PMID 28892167)
- [sodium arsenite co-treated with Cadmium Chloride co-treated with lead acetate] results in increased expression of MIR27B mRNA (PMID 24080485)
- [Cadmium Chloride results in increased abundance of Cadmium] which results in decreased expression of MIR291A mRNA (PMID 28892167)
- [Cadmium Chloride results in increased abundance of Cadmium] which results in increased expression of MIR29C mRNA (PMID 28892167)
- [Cadmium Chloride results in increased abundance of Cadmium] which results in increased expression of MIR302A mRNA (PMID 28892167)
- [Cadmium Chloride results in increased abundance of Cadmium] which results in decreased expression of MIR302D mRNA (PMID 28892167)
- [Cadmium Chloride results in increased abundance of Cadmium] which results in decreased expression of MIR32 mRNA (PMID 28892167)
- [Cadmium Chloride results in increased abundance of Cadmium] which results in decreased expression of MIR322 mRNA (PMID 28892167)
- [Cadmium Chloride results in increased abundance of Cadmium] which results in increased expression of MIR323 mRNA (PMID 28892167)
- [Cadmium Chloride results in increased abundance of Cadmium] which results in increased expression of MIR326 mRNA (PMID 28892167)
- [Cadmium Chloride results in increased abundance of Cadmium] which results in increased expression of MIR330 mRNA (PMID 28892167)
- [Cadmium Chloride results in increased abundance of Cadmium] which results in increased expression of MIR338 mRNA (PMID 28892167)
- [Cadmium Chloride results in increased abundance of Cadmium] which results in decreased expression of MIR346 mRNA (PMID 28892167)
- [Cadmium Chloride results in increased abundance of Cadmium] which results in increased expression of MIR3473A mRNA (PMID 28892167)
- [Cadmium Chloride results in increased abundance of Cadmium] which results in increased expression of MIR3473B mRNA (PMID 28892167)
- [Cadmium Chloride results in increased abundance of Cadmium] which results in decreased expression of MIR34B mRNA (PMID 28892167)
- [Cadmium Chloride results in increased abundance of Cadmium] which results in increased expression of MIR34B mRNA (PMID 28892167)
- [Cadmium Chloride results in increased abundance of Cadmium] which results in decreased expression of MIR351 mRNA (PMID 37325564)
- [Cadmium Chloride results in increased abundance of Cadmium] which results in decreased expression of MIR3535 mRNA (PMID 37236586)
- [Cadmium Chloride results in increased abundance of Cadmium] which results in decreased expression of MIR375 mRNA (PMID 28892167)
- [sodium arsenite co-treated with Cadmium Chloride co-treated with lead acetate] results in increased expression of MIR375 mRNA (PMID 24080485)
- [Cadmium Chloride results in increased abundance of Cadmium] which results in increased expression of MIR376A mRNA (PMID 28892167)
- [Cadmium Chloride results in increased abundance of Cadmium] which results in increased expression of MIR376B mRNA (PMID 28892167)
- [sodium arsenite co-treated with Cadmium Chloride co-treated with lead acetate] results in increased expression of MIR376C mRNA (PMID 24080485)
- [Cadmium Chloride results in increased abundance of Cadmium] which results in increased expression of MIR379 mRNA (PMID 28892167)
- [sodium arsenite co-treated with Cadmium Chloride co-treated with lead acetate] results in increased expression of MIR379 mRNA (PMID 24080485)
- [Cadmium Chloride results in increased abundance of Cadmium] which results in increased expression of MIR380 mRNA (PMID 28892167)
- [Cadmium Chloride results in increased abundance of Cadmium] which results in increased expression of MIR384 mRNA (PMID 28892167)
- [Cadmium Chloride results in increased abundance of Cadmium] which results in increased expression of MIR410 mRNA (PMID 28892167)
- [Cadmium Chloride results in increased abundance of Cadmium] which results in decreased expression of MIR450-2 mRNA (PMID 28892167)
- [Cadmium Chloride results in increased abundance of Cadmium] which results in increased expression of MIR467F mRNA (PMID 28892167)
- [Cadmium Chloride results in increased abundance of Cadmium] which results in increased expression of MIR488 mRNA (PMID 28892167)
- [Cadmium Chloride results in increased abundance of Cadmium] which results in decreased expression of MIR489 mRNA (PMID 28892167)
- [Cadmium Chloride results in increased abundance of Cadmium] which results in increased expression of MIR496A mRNA (PMID 28892167)
